cafestol
Rattus, Comparative Toxicogenomics Database, MeSH C053400

Cafestol results in increased activity of protein:
- MGMT (PMID 12517412)

Interactions in context:
- [cafestol co-treated with kahweol] results in increased activity of MGMT protein (PMID 12517412)
